Possible Homo sapiens genes, matched automatically to the figure's text: CDC42, MIR608, ACHE

Caption: Schematic presentation of how the rs17228616 single-nucleotide polymorphism (SNP) in the acetylcholinesterase (AChE) gene may affect the vulnerability to stress. This SNP interrupts miRNA-608/AChE interaction, leading to (1) elevated brain AChE activity and thus reduced cholinergic signaling, (2) reduction in the GABAergic modulator CDC42, limiting the inhibitory GABAergic signaling and (3) reduced IL-6 levels, effecting inflammatory pathways. Together, these signaling pathway impairments may enhance amygdala reactivity to emotional stimuli of minor allele individuals due to insufficient suppression of stress-related increases in cholinergic signaling and reduced inhibitory GABAergic signaling. As a coping mechanism under trauma load, these individuals over-recruit the ventromedial prefrontal cortex to downregulate the amygdala, and thus develop limited posttraumatic stress syndrome. Broken arrows represent reduced inhibitory input. The effects of this SNP, of stress exposure and of SNP-exposure interactions are represented by black, purple and striped black/purple arrows, respectively. IL-6, interleukin 6; miRNA, micro RNA.
Paper: Intensified vmPFC surveillance over PTSS under perturbed microRNA-608/AChE interaction. T Lin, et al. Transl Psychiatry. 2016 May;6(5):e801. PMC5070052, F4
Pathway figure: Schematic presentation of how the rs17228616 single-nucleotide polymorphism (SNP) in the acetylcholinesterase (AChE) gene may affect the vulnerability to stress
